ATF2: innate immunity interactions
Curated in InnateDB. Organism: Homo sapiens.

- ACHE interacts with ATF2 (physical association; ACHE dna). chromatin immunoprecipitation assays, epithelial cell, embryonic kidney cell line, PMID 18385943
- APP interacts with ATF2 (physical association). protein array, PMID 21832049
- ATF2 interacts with CCL5 (physical association). electrophoretic mobility supershift assay, epithelial cell of lung, lung adenocarcinoma cell line, PMID 12388374
- ATF2 interacts with CREB1 (physical association). anti bait coimmunoprecipitation, peripheral blood mononuclear cell, PMID 18641343
- ATF2 interacts with CSF3R (physical association). chromatin immunoprecipitation assay, monocyte, histiocytic lymphoma cell, PMID 14734562
- ATF2 interacts with IRF7 (physical association; IRF7 dna). chromatin immunoprecipitation assay, hepatocyte, liver cell line, PMID 27582466
- ATF2 interacts with JUN (physical association). coimmunoprecipitation, PMID 10327051; anti bait coimmunoprecipitation, peripheral blood mononuclear cell, PMID 18641343; affinity chromatography technology, PMID 8027667; affinity chromatography technology, PMID 10207054
- ATF2 interacts with YTHDC2 (physical association; YTHDC2 dna). chromatin immunoprecipitation assay, hepatocyte, hepatoma cell, PMID 24269672
- ATF2 interacts with YWHAZ (physical association). electrophoretic mobility supershift assay, PMID 24690670; pull down, PMID 24690670; chromatin immunoprecipitation assay, epithelial cell, uterine cervix, PMID 24690670
- ATF2 physically interacts with CREBBP (physical interaction). gst pull down, PMID 9659924; pull down, PMID 9659924; pull down, PMID 9786917; two hybrid, PMID 9786917
- ATF2 physically interacts with MAPK8 (physical interaction). gst pull down, PMID 8654373; enzymatic study, PMID 11279118; enzymatic study, PMID 9207092; enzymatic study, PMID 12958075; pull down, PMID 7535770; enzymatic study, PMID 12874243; enzymatic study, PMID 9399639; enzymatic study, PMID 12804775; enzymatic study, PMID 9162092; enzymatic study, PMID 21444723; enzymatic study, PMID 8654373; two hybrid, PMID 17875713; unspecified method, PMID 15750624
- ATF2 physically interacts with MAPKAP1 (physical interaction). gst pull down, PMID 17054722; coimmunoprecipitation, kidney cell line, PMID 17054722
- ATF2 physically interacts with SELE (physical interaction; ATF2 as transcription factor, SELE as promoter; SELE dna). affinity chromatography technology, endothelial cell, umbilical vein endothelial cell line, PMID 9006914
- CREBBP interacts with ATF2 (physical association). anti bait coimmunoprecipitation, kidney cell line, PMID 17296604; affinity chromatography technology, PMID 16303757; affinity chromatography technology, PMID 9786917; affinity chromatography technology, PMID 17296604; affinity chromatography technology, PMID 11564156
- Complex of 3 interactors (physical association). anti tag coimmunoprecipitation, epithelial cell, cervical cancer cell line, PMID 18671972
- Complex of 3 interactors (physical association; ATF2 as transcription factor, SELE as promoter; SELE dna). affinity chromatography technology, endothelial cell, umbilical vein endothelial cell line, PMID 9006914
- FOS interacts with ATF2 (physical association; FOS dna). unspecified method, PMID 8835393; chromatin immunoprecipitation assays, peripheral blood mononuclear cell, PMID 18641343
- IFNB1 interacts with ATF2 (physical association; IFNB1 dna). unspecified method, PMID 9660935; affinity chromatography technology, kidney cell line, PMID 17652396; chromatin immunoprecipitation assays, epithelial cell, cervical cancer cell line, PMID 10848607; chromatin immunoprecipitation assays, epithelial cell, cervical cancer cell line, PMID 11090630
- IFNG interacts with ATF2 (physical association). unspecified method, PMID 18641343; electrophoretic mobility supershift assay, peripheral blood mononuclear cell, PMID 18641343; affinity chromatography technology, peripheral blood mononuclear cell, PMID 18641343; chromatin immunoprecipitation assays, peripheral blood mononuclear cell, PMID 18641343
- IRF2BP1 interacts with ATF2 (physical association). pull down, PMID 18671972
- MAPK10 physically interacts with ATF2 (physical interaction). gst pull down, PMID 8654373; enzymatic study, PMID 8654373; pull down, PMID 8654373
- MAPK9 interacts with ATF2 (physical association). gst pull down, PMID 8654373; enzymatic study, PMID 16533805; enzymatic study, PMID 12788955; enzymatic study, PMID 8654373; two hybrid, PMID 17875713; pull down, PMID 8654373; unspecified method, PMID 9155018
- NCOA6 interacts with ATF2 (physical association). anti bait coimmunoprecipitation, monocyte, histiocytic lymphoma cell, PMID 14734562; affinity chromatography technology, PMID 14734562
- NFKB1 physically interacts with ATF2 (physical interaction). gst pull down, PMID 7692236
- PLA2G4C interacts with ATF2 (physical association; PLA2G4C dna). chromatin immunoprecipitation assay, bronchial epithelial cell line, PMID 22082005
- Phosphorylation of ATF2 by MAPK11 (phosphorylation; ATF2 as enzyme target, MAPK11 as enzyme). protein kinase assay, PMID 17254968; protein kinase assay, PMID 15192015
- Phosphorylation of ATF2 by RPS6KA5 (phosphorylation; ATF2 as enzyme target, RPS6KA5 as enzyme). protein kinase assay, PMID 15192015
- Phosphorylation of ATF2 by Rps6ka5 (phosphorylation; ATF2 as enzyme target, Rps6ka5 as enzyme). protein kinase assay, epithelial cell, skin, PMID 15192015
- Phosphorylation of ATF2 by MAPK1 (phosphorylation; ATF2 as enzyme target, MAPK1 as enzyme). protein kinase assay, PMID 15192015
- Phosphorylation of ATF2 by MAPK3 (phosphorylation; ATF2 as enzyme target, MAPK3 as enzyme). protein kinase assay, PMID 15192015
- Phosphorylation of ATF2 by MAPK10 (phosphorylation; MAPK10 as enzyme, ATF2 as enzyme target). in-gel kinase assay, ovary cell line, PMID 8654373
- Phosphorylation of ATF2 by MAPK9 (phosphorylation; ATF2 as enzyme target, MAPK9 as enzyme). protein kinase assay, PMID 15192015; in-gel kinase assay, ovary cell line, PMID 8654373
- Phosphorylation of ATF2 by MAPK9 (phosphorylation; MAPK9 as enzyme, ATF2 as enzyme target). protein kinase assay, PMID 15192015; in-gel kinase assay, ovary cell line, PMID 8654373
- Phosphorylation of ATF2 by MAPK8 (phosphorylation; MAPK8 as enzyme, ATF2 as enzyme target). in-gel kinase assay, ovary cell line, PMID 8654373
- Phosphorylation of ATF2 by MAPK14 (phosphorylation; MAPK14 as enzyme, ATF2 as enzyme target). protein kinase assay, neutrophil, blood, PMID 15569672; protein kinase assay, fibroblast, kidney, PMID 9707433; in-gel kinase assay, epithelial cell, cervical cancer cell line, PMID 10581204; in-gel kinase assay, fibroblast, kidney cell line, PMID 9305639
- Phosphorylation of ATF2 by MAPK13 (phosphorylation; MAPK13 as enzyme, ATF2 as enzyme target). in-gel kinase assay, epithelial cell, cervical cancer cell line, PMID 10581204
- RELA physically interacts with ATF2 (physical interaction). gst pull down, PMID 7692236
- SMAD3 physically interacts with ATF2 (physical interaction). gst pull down, PMID 10085140; anti tag coimmunoprecipitation, kidney cell line, PMID 10085140; two hybrid, PMID 10085140; pull down, PMID 10085140
- SMAD4 physically interacts with ATF2 (physical interaction). gst pull down, PMID 10085140; anti tag coimmunoprecipitation, kidney cell line, PMID 10085140; two hybrid, PMID 10085140; pull down, PMID 10085140